Reaction: H(+) (MNXM1) + N-hydroxy-L-isoleucine (MNXM3068) + O2 (MNXM735438) + NADPH (MNXM738702) = N,N-dihydroxy-L-isoleucine (MNXM3056) + NADP(+) (MNXM5) + H2O (WATER)
Mass and charge balanced.

The same reaction in each source database:
- ModelSEED: NADPH + O2 + H+ + 2-(hydroxyamino)-3-methylpentanoate = H2O + NADP + N,N-dihydroxy-L-isoleucine

Names: CYP79D3; CYP79D4; L-isoleucine,NADPH:oxygen oxidoreductase (N-hydroxylating); N-hydroxy-L-isoleucine N-monooxygenase; N-hydroxy-L-isoleucine,NADPH:oxygen oxidoreductase (N-hydroxylating); RXN-9638.c; RXN-9638.v

Source identifiers: ModelSEED rxn25725, ModelSEED rxn25726
MetaNetX MNXR177530
